EC 3.4.24.3: microbial collagenase (BRENDA) (part 3 of 7)
Reaction: Digestion of native collagen in the triple helical region at -/-Gly bonds. With synthetic peptides, a preference is shown for Gly at P3 and P1', Pro and Ala at P2 and P2', and hydroxyproline, Ala or Arg at P3'

Inhibitors (-) (continued):
- 2-[benzyl[(3,5-dichloro-2-hydroxyphenyl)sulfonyl]amino]-N-hydroxy-3-methylbutanamide; Hathewaya histolytica [Supuran 2000a]
- 2-[benzyl[(3-butyloxycarbonylamino-4-methoxyphenyl)sulfonyl]amino]-3-methylbutanoic acid; Hathewaya histolytica [Supuran 2000a]
- 2-[benzyl[(3-butyloxycarbonylamino-4-methoxyphenyl)sulfonyl]amino]-N-hydroxy-3-methylbutanamide; Hathewaya histolytica [Supuran 2000a]
- 2-[benzyl[(3-butyloxycarbonylaminophenyl)sulfonyl]amino]-3-methylbutanoic acid; Hathewaya histolytica [Supuran 2000a]
- 2-[benzyl[(3-butyloxycarbonylaminophenyl)sulfonyl]amino]-N-hydroxy-3-methylbutanamide; Hathewaya histolytica [Supuran 2000a]
- 2-[benzyl[(3-carboxyphenyl)sulfonyl]amino]-3-methylbutanoic acid; Hathewaya histolytica [Supuran 2000a]
- 2-[benzyl[(3-chloro-4-nitrophenyl)sulfonyl]amino]-3-methylbutanoic acid; Hathewaya histolytica [Supuran 2000a]
- 2-[benzyl[(3-chloro-4-nitrophenyl)sulfonyl]amino]-N-hydroxy-3-methylbutanamide; Hathewaya histolytica [Supuran 2000a]
- 2-[benzyl[(3-chloro-4-nitrophenyl)sulfonyl]amino]-N-hydroxypropanamide; Hathewaya histolytica [Supuran 2000b]
- 2-[benzyl[(3-chloro-4-nitrophenyl)sulfonyl]amino]propanoic acid; Hathewaya histolytica [Supuran 2000b]
- 2-[benzyl[(3-nitrophenyl)sulfonyl]amino]-3-methylbutanoic acid; Hathewaya histolytica [Supuran 2000a]
- 2-[benzyl[(3-nitrophenyl)sulfonyl]amino]-N-hydroxy-3-methylbutanamide; Hathewaya histolytica [Supuran 2000a]
- 2-[benzyl[(3-nitrophenyl)sulfonyl]amino]-N-hydroxypropanamide; Hathewaya histolytica [Supuran 2000b]
- 2-[benzyl[(3-nitrophenyl)sulfonyl]amino]propanoic acid; Hathewaya histolytica [Supuran 2000b]
- 2-[benzyl[(3-nitrophenyl)thio]amino]-N-hydroxypropanamide; Hathewaya histolytica [Supuran 2000b]
- 2-[benzyl[(3-nitrophenyl)thio]amino]propanoic acid; Hathewaya histolytica [Supuran 2000b]
- 2-[benzyl[(3-trifluoromethylphenyl)sulfonyl]amino]-3-methylbutanoic acid; Hathewaya histolytica [Supuran 2000a]
- 2-[benzyl[(3-trifluoromethylphenyl)sulfonyl]amino]-N-hydroxy-3-methylbutanamide; Hathewaya histolytica [Supuran 2000a]
- 2-[benzyl[(4-acetamidophenyl)sulfonyl]amino]-3-methylbutanoic acid; Hathewaya histolytica [Supuran 2000a]
- 2-[benzyl[(4-acetamidophenyl)sulfonyl]amino]-N-hydroxy-3-methylbutanamide; Hathewaya histolytica [Supuran 2000a]
- 2-[benzyl[(4-bromophenyl)sulfonyl]amino]-3-methylbutanoic acid; Hathewaya histolytica [Supuran 2000a]
- 2-[benzyl[(4-bromophenyl)sulfonyl]amino]-N-hydroxy-3-methylbutanamide; Hathewaya histolytica [Supuran 2000a]
- 2-[benzyl[(4-bromophenyl)sulfonyl]amino]-N-hydroxypropanamide; Hathewaya histolytica [Supuran 2000b]
- 2-[benzyl[(4-bromophenyl)sulfonyl]amino]propanoic acid; Hathewaya histolytica [Supuran 2000b]
- 2-[benzyl[(4-butyloxycarbonylaminophenyl)sulfonyl]amino]-3-methylbutanoic acid; Hathewaya histolytica [Supuran 2000a]
- 2-[benzyl[(4-butyloxycarbonylaminophenyl)sulfonyl]amino]-N-hydroxy-3-methylbutanamide; Hathewaya histolytica [Supuran 2000a]
- 2-[benzyl[(4-carboxyphenyl)sulfonyl]amino]-3-methylbutanoic acid; Hathewaya histolytica [Supuran 2000a]
- 2-[benzyl[(4-chlorophenyl)sulfonyl]amino]-3-methylbutanoic acid; Hathewaya histolytica [Supuran 2000a]
- 2-[benzyl[(4-chlorophenyl)sulfonyl]amino]-N-hydroxy-3-methylbutanamide; Hathewaya histolytica [Supuran 2000a]
- 2-[benzyl[(4-chlorophenyl)sulfonyl]amino]-N-hydroxypropanamide; Hathewaya histolytica [Supuran 2000b]
- 2-[benzyl[(4-chlorophenyl)sulfonyl]amino]propanoic acid; Hathewaya histolytica [Supuran 2000b]
- 2-[benzyl[(4-fluorophenyl)sulfonyl]amino]-3-methylbutanoic acid; Hathewaya histolytica [Supuran 2000a]
- 2-[benzyl[(4-fluorophenyl)sulfonyl]amino]-N-hydroxy-3-methylbutanamide; Hathewaya histolytica [Supuran 2000a]
- 2-[benzyl[(4-fluorophenyl)sulfonyl]amino]-N-hydroxypropanamide; Hathewaya histolytica [Supuran 2000b]
- 2-[benzyl[(4-fluorophenyl)sulfonyl]amino]propanoic acid; Hathewaya histolytica [Supuran 2000b]
- 2-[benzyl[(4-iodophenyl)sulfonyl]amino]-3-methylbutanoic acid; Hathewaya histolytica [Supuran 2000a]
- 2-[benzyl[(4-iodophenyl)sulfonyl]amino]-N-hydroxy-3-methylbutanamide; Hathewaya histolytica [Supuran 2000a]
- 2-[benzyl[(4-iodophenyl)sulfonyl]amino]-N-hydroxypropanamide; Hathewaya histolytica [Supuran 2000b]
- 2-[benzyl[(4-iodophenyl)sulfonyl]amino]propanoic acid; Hathewaya histolytica [Supuran 2000b]
- 2-[benzyl[(4-methoxyphenyl)sulfonyl]amino]-3-methylbutanoic acid; Hathewaya histolytica [Supuran 2000a]
- 2-[benzyl[(4-methoxyphenyl)sulfonyl]amino]-N-hydroxy-3-methylbutanamide; Hathewaya histolytica [Supuran 2000a]
- 2-[benzyl[(4-methoxyphenyl)sulfonyl]amino]-N-hydroxypropanamide; Hathewaya histolytica [Supuran 2000b]
- 2-[benzyl[(4-methylphenyl)sulfonyl]amino]-3-methylbutanoic acid; Hathewaya histolytica [Supuran 2000a]
- 2-[benzyl[(4-methylphenyl)sulfonyl]amino]-N-hydroxy-3-methylbutanamide; Hathewaya histolytica [Supuran 2000a]
- 2-[benzyl[(4-methylphenyl)sulfonyl]amino]propanoic acid; Hathewaya histolytica [Supuran 2000b]
- 2-[benzyl[(4-nitrophenyl)sulfonyl]amino]-3-methylbutanoic acid; Hathewaya histolytica [Supuran 2000a]
- 2-[benzyl[(4-nitrophenyl)sulfonyl]amino]-N-hydroxy-3-methylbutanamide; Hathewaya histolytica [Supuran 2000a]
- 2-[benzyl[(4-nitrophenyl)sulfonyl]amino]-N-hydroxypropanamide; Hathewaya histolytica [Supuran 2000b]
- 2-[benzyl[(4-nitrophenyl)sulfonyl]amino]propanoic acid; Hathewaya histolytica [Supuran 2000b]
- 2-[benzyl[(4-nitrophenyl)thio]amino]-3-methylbutanoic acid; Hathewaya histolytica [Supuran 2000a]
- 2-[benzyl[(4-nitrophenyl)thio]amino]-N-hydroxy-3-methylbutanamide; Hathewaya histolytica [Supuran 2000a]
- 2-[benzyl[(4-nitrophenyl)thio]amino]-N-hydroxypropanamide; Hathewaya histolytica [Supuran 2000b]
- 2-[benzyl[(4-nitrophenyl)thio]amino]propanoic acid; Hathewaya histolytica [Supuran 2000b]
- 2-[benzyl[(dimethylamino)sulfonyl]amino]-3-methylbutanoic acid; Hathewaya histolytica [Supuran 2000a]
- 2-[benzyl[(dimethylamino)sulfonyl]amino]-N-hydroxy-3-methylbutanamide; Hathewaya histolytica [Supuran 2000a]
- 2-[benzyl[(dimethylamino)sulfonyl]amino]-N-hydroxypropanamide; Hathewaya histolytica [Supuran 2000b]
- 2-[benzyl[(dimethylamino)sulfonyl]amino]propanoic acid; Hathewaya histolytica [Supuran 2000b]
- 2-[benzyl[(heptadecafluorooctyl)sulfonyl]amino]propanoic acid; Hathewaya histolytica [Supuran 2000b]
- 2-[benzyl[(heptadecfluorooctyl)sulfonyl]amino]-N-hydroxypropanamide; Hathewaya histolytica [Supuran 2000b]
- 2-[benzyl[(nonafluorobutyl)sulfonyl]amino]-3-methylbutanoic acid; Hathewaya histolytica [Supuran 2000a]
- 2-[benzyl[(nonafluorobutyl)sulfonyl]amino]-N-hydroxy-3-methylbutanamide; Hathewaya histolytica [Supuran 2000a]
- 2-[benzyl[(nonafluorobutyl)sulfonyl]amino]-N-hydroxypropanamide; Hathewaya histolytica [Supuran 2000b]
- 2-[benzyl[(nonafluorobutyl)sulfonyl]amino]propanoic acid; Hathewaya histolytica [Supuran 2000b]
- 2-[benzyl[(pentafluorophenyl)sulfonyl]amino]-3-methylbutanoic acid; Hathewaya histolytica [Supuran 2000a]
- 2-[benzyl[(pentafluorophenyl)sulfonyl]amino]-N-hydroxy-3-methylbutanamide; Hathewaya histolytica [Supuran 2000a]
- 2-[benzyl[(pentafluorophenyl)sulfonyl]amino]-N-hydroxypropanamide; Hathewaya histolytica [Supuran 2000b]
- 2-[benzyl[(pentafluorophenyl)sulfonyl]amino]propanoic acid; Hathewaya histolytica [Supuran 2000b]
- 2-[benzyl[(trichloromethyl)sulfonyl]amino]-3-methylbutanoic acid; Hathewaya histolytica [Supuran 2000a]
- 2-[benzyl[(trichloromethyl)sulfonyl]amino]-N-hydroxy-3-methylbutanamide; Hathewaya histolytica [Supuran 2000a]
- 2-[benzyl[(trichloromethyl)sulfonyl]amino]-N-hydroxypropanamide; Hathewaya histolytica [Supuran 2000b]
- 2-[benzyl[(trichloromethyl)sulfonyl]amino]propanoic acid; Hathewaya histolytica [Supuran 2000b]
- 2-[benzyl[(trifluoromethyl)sulfonyl]amino]-3-methylbutanoic acid; Hathewaya histolytica [Supuran 2000a]
- 2-[benzyl[(trifluoromethyl)sulfonyl]amino]-N-hydroxy-3-methylbutanamide; Hathewaya histolytica [Supuran 2000a]
- 2-[benzyl[(trifluoromethyl)sulfonyl]amino]-N-hydroxypropanamide; Hathewaya histolytica [Supuran 2000b]
- 2-[benzyl[(trifluoromethyl)sulfonyl]amino]propanoic acid; Hathewaya histolytica [Supuran 2000b]
- 2-mercaptoethanol; Hathewaya histolytica, Pseudoalteromonas mariniglutinosa, Streptomyces sp., Vibrio parahaemolyticus [Soru 1972, Hanada 1973, Chakraborty 1986, Endo 1987, Yu 1999]
- 3-[(2-chlorobenzyl)[(1S)-2-(hydroxyamino)-1-methyl-2-oxoethyl]sulfamoyl]benzoic acid; Hathewaya histolytica [Scozzafava 2000]
- 3-[[(1S)-1-carboxyethyl](2-chlorobenzyl)sulfamoyl]benzoic acid; Hathewaya histolytica [Scozzafava 2000]
- 3-[benzyl-(1-carboxy-ethyl)-sulfamoyl]-benzoic acid; Hathewaya histolytica [Supuran 2000b]
- 3-[Benzyl-(1-hydrazinocarbonyl-2-methyl-propyl)-sulfamoyl]-N-hydroxy-benzamide; Hathewaya histolytica [Supuran 2000a]
- 3-[benzyl-(1-hydroxycarbamoyl-ethyl)-sulfamoyl]-N-hydroxy-benzamide; Hathewaya histolytica [Supuran 2000b]
- 4-[(2-chlorobenzyl)[(1S)-2-(hydroxyamino)-1-methyl-2-oxoethyl]sulfamoyl]benzoic acid; Hathewaya histolytica [Scozzafava 2000]
- 4-[[(1S)-1-carboxyethyl](2-chlorobenzyl)sulfamoyl]benzoic acid; Hathewaya histolytica [Scozzafava 2000]
- 4-[benzyl-(1-carboxy-ethyl)-sulfamoyl]-benzoic acid; Hathewaya histolytica [Supuran 2000b]
- 4-[Benzyl-(1-hydrazinocarbonyl-2-methyl-propyl)-sulfamoyl]-N-hydroxy-benzamide; Hathewaya histolytica [Supuran 2000a]
- 4-[benzyl-(1-hydroxycarbamoyl-ethyl)-sulfamoyl]-N-hydroxy-benzamide; Hathewaya histolytica [Supuran 2000b]
- 8-hydroxyquinoline; Streptomyces sp. [Chakraborty 1986]
- [3-[benzyl-(1-hydroxycarbamoyl-ethyl)-sulfamoyl]-phenyl]-carbamic acid tert-butyl ester; Hathewaya histolytica [Supuran 2000b]
- [4-[benzyl-(1-hydroxycarbamoyl-ethyl)-sulfamoyl]-phenyl]-carbamic acid tert-butyl ester; Hathewaya histolytica [Supuran 2000b]
- [5-[benzyl-(3-hydroxy-1-methyl-2-oxo-propyl)-sulfamoyl]-2-methoxy-phenyl]-carbamic acid tert-butyl ester; Hathewaya histolytica [Supuran 2000b]
- alpha,alpha-dipyridyl; Streptomyces sp. [Chakraborty 1986]
- batimastat (i.e. BB-94); Hathewaya histolytica [Jamloki 2006]
- BAY 12-9566; Hathewaya histolytica [Jamloki 2006]
- Cd2+; Streptomyces sp. [Chakraborty 1986]
- Cu2+; Vibrio vulnificus [Kang 2005]
- diphosphate; Bacillus cereus [Makinen 1987]
- EDTA; Bacillus cereus, Cytophaga sp., Vibrio alginolyticus, Vibrio vulnificus [Makinen 1987, Sasagawa 1993, Tong 1986, Kang 2005]
- EDTA (activity restored by Co2+, Mn2+, Ca2+, Cu2+, Ni2+ and Zn2+); Vibrio parahaemolyticus [Yu 1999]
- EGTA (Ca2+ chelation by EGTA induces interdomain conformational changes with an increase in the percent polydispersity as the Ca2+ is chelated, suggesting an increase in protein flexibility. The thermostability is decreased by Ca2+ chelation); Hathewaya histolytica [Ohbayashi 2012]
- EGTA (activity restored by Co2+, Mn2+, Ca2+, Cu2+, Ni2+ and Zn2+); Vibrio parahaemolyticus [Yu 1999]
- erucic acid (IC50: 0.415 mM); Hathewaya histolytica [Rennert 2002]
- glutathione (reduced); Hathewaya histolytica, Streptomyces sp. [Soru 1972, Chakraborty 1986]
- Guanidine-HCl; Vibrio parahaemolyticus [Yu 1999]
- heptadecanoic acid (IC50: 0.03 mM); Hathewaya histolytica [Rennert 2002]
- HS-CH2-CH2-CO-Pro-(N-methyl)Ala; Empedobacter collagenolyticum [Dive 1992]
- HS-CH2-CH2-CO-Pro-(N-methyl)Leu; Empedobacter collagenolyticum [Dive 1992]
- HS-CH2-CH2-CO-Pro-(N-methyl)Nle; Empedobacter collagenolyticum [Dive 1992]
- i-C5H11-PO(OH)-Gly-Pro-Ala; Hathewaya histolytica [Supuran 2000a, Supuran 2000b]
- isoamyl-phosphonyl-Gly-Pro-Ala (peptidomimetic inhibitor, binds to the edge strand in an antiparallel orientation); Hathewaya histolytica [Eckhard 2011]
- L-cysteine; Bacillus cereus [Makinen 1987]
- L-histidine; Bacillus cereus [Makinen 1987]
- linoleic acid (IC50: 0.375 mM); Hathewaya histolytica [Rennert 2002]
- linolenic acid (IC50: 0.46 mM); Hathewaya histolytica [Rennert 2002]
- marimastat (i.e. BB-2516); Hathewaya histolytica [Jamloki 2006]
- Mn2+; Streptomyces sp. [Chakraborty 1986]
- myristic acid (IC50: 0.27 mM); Hathewaya histolytica [Rennert 2002]
- N-(2-chlorobenzyl)-N-(dimethylsulfamoyl)-L-alanine; Hathewaya histolytica [Scozzafava 2000]
- N-(2-chlorobenzyl)-N-(methylsulfonyl)-L-alanine; Hathewaya histolytica [Scozzafava 2000]
- N-(2-chlorobenzyl)-N-(naphthalen-1-ylcarbamoyl)-L-alanine; Hathewaya histolytica [Scozzafava 2000]
- N-(2-chlorobenzyl)-N-(naphthalen-1-ylsulfonyl)-L-alanine; Hathewaya histolytica [Scozzafava 2000]
- N-(2-chlorobenzyl)-N-(naphthalen-2-ylsulfonyl)-L-alanine; Hathewaya histolytica [Scozzafava 2000]
- N-(2-chlorobenzyl)-N-(phenylsulfonyl)-L-alanine; Hathewaya histolytica [Scozzafava 2000]
- N-(2-chlorobenzyl)-N-(thiophen-2-ylsulfonyl)-L-alanine; Hathewaya histolytica [Scozzafava 2000]
- N-(2-chlorobenzyl)-N-[(2,4,6-trimethylphenyl)sulfonyl]-L-alanine; Hathewaya histolytica [Scozzafava 2000]
- N-(2-chlorobenzyl)-N-[(2,4-difluorophenyl)carbamoyl]-L-alanine; Hathewaya histolytica [Scozzafava 2000]
- N-(2-chlorobenzyl)-N-[(2,4-dinitrophenyl)sulfanyl]-L-alanine; Hathewaya histolytica [Scozzafava 2000]
- N-(2-chlorobenzyl)-N-[(2,5-dichlorophenyl)sulfonyl]-L-alanine; Hathewaya histolytica [Scozzafava 2000]
- N-(2-chlorobenzyl)-N-[(2-nitrophenyl)sulfanyl]-L-alanine; Hathewaya histolytica [Scozzafava 2000]
- N-(2-chlorobenzyl)-N-[(2-nitrophenyl)sulfonyl]-L-alanine; Hathewaya histolytica [Scozzafava 2000]
- N-(2-chlorobenzyl)-N-[(3,4-dichlorophenyl)carbamoyl]-L-alanine; Hathewaya histolytica [Scozzafava 2000]
- N-(2-chlorobenzyl)-N-[(3,5-dichloro-2-hydroxyphenyl)sulfonyl]-L-alanine; Hathewaya histolytica [Scozzafava 2000]
- N-(2-chlorobenzyl)-N-[(3-chloro-4-nitrophenyl)sulfonyl]-L-alanine; Hathewaya histolytica [Scozzafava 2000]
- N-(2-chlorobenzyl)-N-[(3-chlorophenyl)carbamoyl]-L-alanine; Hathewaya histolytica [Scozzafava 2000]
- N-(2-chlorobenzyl)-N-[(3-nitrophenyl)sulfonyl]-L-alanine; Hathewaya histolytica [Scozzafava 2000]
- N-(2-chlorobenzyl)-N-[(4-bromophenyl)sulfonyl]-L-alanine; Hathewaya histolytica [Scozzafava 2000]
- N-(2-chlorobenzyl)-N-[(4-chlorophenyl)carbamoyl]-L-alanine; Hathewaya histolytica [Scozzafava 2000]
- N-(2-chlorobenzyl)-N-[(4-chlorophenyl)sulfonyl]-L-alanine; Hathewaya histolytica [Scozzafava 2000]
- N-(2-chlorobenzyl)-N-[(4-fluorophenyl)carbamoyl]-L-alanine; Hathewaya histolytica [Scozzafava 2000]
- N-(2-chlorobenzyl)-N-[(4-fluorophenyl)sulfonyl]-L-alanine; Hathewaya histolytica [Scozzafava 2000]
- N-(2-chlorobenzyl)-N-[(4-iodophenyl)sulfonyl]-L-alanine; Hathewaya histolytica [Scozzafava 2000]
- N-(2-chlorobenzyl)-N-[(4-methoxyphenyl)sulfonyl]-L-alanine; Hathewaya histolytica [Scozzafava 2000]
- N-(2-chlorobenzyl)-N-[(4-methylphenyl)sulfonyl]-L-alanine; Hathewaya histolytica [Scozzafava 2000]
- N-(2-chlorobenzyl)-N-[(4-nitrophenyl)sulfanyl]-L-alanine; Hathewaya histolytica [Scozzafava 2000]
- N-(2-chlorobenzyl)-N-[(4-nitrophenyl)sulfonyl]-L-alanine; Hathewaya histolytica [Scozzafava 2000]
- N-(2-chlorobenzyl)-N-[(heptadecafluorooctyl)sulfonyl]-L-alanine; Hathewaya histolytica [Scozzafava 2000]
- N-(2-chlorobenzyl)-N-[(nonafluorobutyl)sulfonyl]-L-alanine; Hathewaya histolytica [Scozzafava 2000]
- N-(2-chlorobenzyl)-N-[(trichloromethyl)sulfonyl]-L-alanine; Hathewaya histolytica [Scozzafava 2000]
- N-(2-chlorobenzyl)-N-[(trifluoromethyl)sulfonyl]-L-alanine; Hathewaya histolytica [Scozzafava 2000]
- N-(2-chlorobenzyl)-N-[[(2-methylphenyl)sulfonyl]carbamoyl]-L-alanine; Hathewaya histolytica [Scozzafava 2000]
- N-(2-chlorobenzyl)-N-[[(4-chlorophenyl)sulfonyl]carbamoyl]-L-alanine; Hathewaya histolytica [Scozzafava 2000]
- N-(2-chlorobenzyl)-N-[[(4-fluorophenyl)sulfonyl]carbamoyl]-L-alanine; Hathewaya histolytica [Scozzafava 2000]
- N-(2-chlorobenzyl)-N-[[(4-methylphenyl)sulfonyl]carbamoyl]-L-alanine; Hathewaya histolytica [Scozzafava 2000]
- N-(2-chlorobenzyl)-N-[[3-(trifluoromethyl)phenyl]sulfonyl]-L-alanine; Hathewaya histolytica [Scozzafava 2000]
- N-(2-chlorobenzyl)-N-[[5-(dimethylamino)naphthalen-1-yl]sulfonyl]-L-alanine; Hathewaya histolytica [Scozzafava 2000]
- N-([(2-chlorobenzyl)[(1S)-2-(hydroxyamino)-1-methyl-2-oxoethyl]amino]methyl)benzamide; Hathewaya histolytica [Scozzafava 2000]
- N-([3-[(tert-butoxycarbonyl)amino]-4-methoxyphenyl]sulfonyl)-N-(2-chlorobenzyl)-L-alanine; Hathewaya histolytica [Scozzafava 2000]
- N-([3-[(tert-butoxycarbonyl)amino]phenyl]sulfonyl)-N-(2-chlorobenzyl)-L-alanine; Hathewaya histolytica [Scozzafava 2000]
- N-([4-[(tert-butoxycarbonyl)amino]phenyl]sulfonyl)-N-(2-chlorobenzyl)-L-alanine; Hathewaya histolytica [Scozzafava 2000]
- N-(benzylsulfonyl)-N-(2-chlorobenzyl)-L-alanine; Hathewaya histolytica [Scozzafava 2000]
- N-2-methylphenylsulfonylureido-N-(10,11,dihydro-5H-dibenzo[a,d]cyclohepten-5-yl)-glycine; Hathewaya histolytica [Ilies 2003]
- N-2-methylphenylsulfonylureido-N-(10,11-dihydro-5H-dibenzo[a,d]cyclohepten-5-yl)-glycine hydroxamate; Hathewaya histolytica [Ilies 2003]
- N-2-methylphenylsulfonylureido-N-(5H-dibenzo[a,d]cyclohepten-5-yl)-glycine; Hathewaya histolytica [Ilies 2003]
- N-2-methylphenylsulfonylureido-N-(5H-dibenzo[a,d]cyclohepten-5-yl)-glycine hydroxamate; Hathewaya histolytica [Ilies 2003]
- N-2-methylphenylsulfonylureido-N-[(10,11,dihydro-5H-dibenzo[a,d]cyclohepten-5-yl)ethylene]-glycine; Hathewaya histolytica [Ilies 2003]
- N-2-methylphenylsulfonylureido-N-[(10,11,dihydro-5H-dibenzo[a,d]cyclohepten-5-yl)methylen]-glycine; Hathewaya histolytica [Ilies 2003]
- N-2-methylphenylsulfonylureido-N-[(10,11-dihydro-5H-dibenzo[a,d]cyclohepten-5-yl)ethylene]-glycine hydroxamate; Hathewaya histolytica [Ilies 2003]
- N-2-methylphenylsulfonylureido-N-[(5H-dibenzo[a,d]cyclohepten-5-yl)ethylene]-glycine; Hathewaya histolytica [Ilies 2003]
- N-2-methylphenylsulfonylureido-N-[(5H-dibenzo[a,d]cyclohepten-5-yl)methylen]-glycine; Hathewaya histolytica [Ilies 2003]
- N-2-methylphenylsulfonylureido-N-[(5H-dibenzo[a,d]cyclohepten-5-yl)methylen]-glycine hydroxamate; Hathewaya histolytica [Ilies 2003]
- N-4-chlorophenylsulfonylureido-N-(10,11,dihydro-5H-dibenzo[a,d]cyclohepten-5-yl)-glycine; Hathewaya histolytica [Ilies 2003]
- N-4-chlorophenylsulfonylureido-N-(10,11-dihydro-5H-dibenzo[a,d]cyclohepten-5-yl)-glycine hydroxamate; Hathewaya histolytica [Ilies 2003]
- N-4-chlorophenylsulfonylureido-N-(5H-dibenzo[a,d]cyclohepten-5-yl)-glycine; Hathewaya histolytica [Ilies 2003]
- N-4-chlorophenylsulfonylureido-N-(5H-dibenzo[a,d]cyclohepten-5-yl)-glycine hydroxamate; Hathewaya histolytica [Ilies 2003]
- N-4-chlorophenylsulfonylureido-N-[(10,11-dihydro-5H-dibenzo[a,d]cyclohepten-5-yl)methylen]-glycine hydroxamate; Hathewaya histolytica [Ilies 2003]
- N-4-chlorophenylsulfonylureido-N-[(5H-dibenzo[a,d]cyclohepten-5-yl)ethylene]-glycine; Hathewaya histolytica [Ilies 2003]
- N-4-chlorophenylsulfonylureido-N-[(5H-dibenzo[a,d]cyclohepten-5-yl)methylen]-glycine; Hathewaya histolytica [Ilies 2003]
- N-4-chlorophenylsulfonylureido-N-[(5H-dibenzo[a,d]cyclohepten-5-yl)methylen]-glycine hydroxamate; Hathewaya histolytica [Ilies 2003]
- N-4-fluorophenylsulfonylureido-N-(10,11,dihydro-5H-dibenzo[a,d]cyclohepten-5-yl)-glycine; Hathewaya histolytica [Ilies 2003]
- N-4-fluorophenylsulfonylureido-N-(10,11-dihydro-5H-dibenzo[a,d]cyclohepten-5-yl)-glycine hydroxamate; Hathewaya histolytica [Ilies 2003]
- N-4-fluorophenylsulfonylureido-N-(5H-dibenzo[a,d]cyclohepten-5-yl)-glycine; Hathewaya histolytica [Ilies 2003]
- N-4-fluorophenylsulfonylureido-N-(5H-dibenzo[a,d]cyclohepten-5-yl)-glycine hydroxamate; Hathewaya histolytica [Ilies 2003]
- N-4-fluorophenylsulfonylureido-N-[(10,11,dihydro-5H-dibenzo[a,d]cyclohepten-5-yl)ethylene]-glycine; Hathewaya histolytica [Ilies 2003]
- N-4-fluorophenylsulfonylureido-N-[(10,11,dihydro-5H-dibenzo[a,d]cyclohepten-5-yl)methylen]-glycine; Hathewaya histolytica [Ilies 2003]
- N-4-fluorophenylsulfonylureido-N-[(10,11-dihydro-5H-dibenzo[a,d]cyclohepten-5-yl)ethylene]-glycine hydroxamate; Hathewaya histolytica [Ilies 2003]
- N-4-fluorophenylsulfonylureido-N-[(10,11-dihydro-5H-dibenzo[a,d]cyclohepten-5-yl)methylen]-glycine hydroxamate; Hathewaya histolytica [Ilies 2003]
- N-4-fluorophenylsulfonylureido-N-[(5H-dibenzo[a,d]cyclohepten-5-yl)ethylene]-glycine; Hathewaya histolytica [Ilies 2003]
- N-4-fluorophenylsulfonylureido-N-[(5H-dibenzo[a,d]cyclohepten-5-yl)ethylene]-glycine hydroxamate; Hathewaya histolytica [Ilies 2003]
- N-4-fluorophenylsulfonylureido-N-[(5H-dibenzo[a,d]cyclohepten-5-yl)methylen]-glycine; Hathewaya histolytica [Ilies 2003]
- N-4-fluorophenylsulfonylureido-N-[(5H-dibenzo[a,d]cyclohepten-5-yl)methylen]-glycine hydroxamate; Hathewaya histolytica [Ilies 2003]
- N-4-methylphenylsulfonylureido-N-(10,11,dihydro-5H-dibenzo[a,d]cyclohepten-5-yl)-glycine; Hathewaya histolytica [Ilies 2003]
- N-4-methylphenylsulfonylureido-N-(5H-dibenzo[a,d]cyclohepten-5-yl)-glycine; Hathewaya histolytica [Ilies 2003]
- N-4-methylphenylsulfonylureido-N-(5H-dibenzo[a,d]cyclohepten-5-yl)-glycine hydroxamate; Hathewaya histolytica [Ilies 2003]
- N-4-methylphenylsulfonylureido-N-[(10,11,dihydro-5H-dibenzo[a,d]cyclohepten-5-yl)ethylene]-glycine; Hathewaya histolytica [Ilies 2003]
- N-4-methylphenylsulfonylureido-N-[(10,11,dihydro-5H-dibenzo[a,d]cyclohepten-5-yl)methylen]-glycine; Hathewaya histolytica [Ilies 2003]
- N-4-methylphenylsulfonylureido-N-[(10,11-dihydro-5H-dibenzo[a,d]cyclohepten-5-yl)ethylene]-glycine hydroxamate; Hathewaya histolytica [Ilies 2003]
- N-4-methylphenylsulfonylureido-N-[(10,11-dihydro-5H-dibenzo[a,d]cyclohepten-5-yl)methylen]-glycine hydroxamate; Hathewaya histolytica [Ilies 2003]
- N-4-methylphenylsulfonylureido-N-[(5H-dibenzo[a,d]cyclohepten-5-yl)ethylene]-glycine; Hathewaya histolytica [Ilies 2003]
- N-4-methylphenylsulfonylureido-N-[(5H-dibenzo[a,d]cyclohepten-5-yl)ethylene]-glycine hydroxamate; Hathewaya histolytica [Ilies 2003]
- N-4-methylphenylsulfonylureido-N-[(5H-dibenzo[a,d]cyclohepten-5-yl)methylen]-glycine; Hathewaya histolytica [Ilies 2003]
- N-4-methylphenylsulfonylureido-N-[(5H-dibenzo[a,d]cyclohepten-5-yl)methylen]-glycine hydroxamate; Hathewaya histolytica [Ilies 2003]
- N-[[4-(acetylamino)phenyl]sulfonyl]-N-(2-chlorobenzyl)-L-alanine; Hathewaya histolytica [Scozzafava 2000]
- N-etyhlmaleimide; Porphyromonas gingivalis [Lawson 1992]
- N-phenylsulfonylureido-N-(5H-dibenzo[a,d]cyclohepten-5-yl)-glycine; Hathewaya histolytica [Ilies 2003]
- N-phenylsulfonylureido-N-(5H-dibenzo[a,d]cyclohepten-5-yl)-glycine hydroxamate; Hathewaya histolytica [Ilies 2003]
- N-phenylsulfonylureido-N-[(10,11-dihydro-5H-dibenzo[a,d]cyclohepten-5-yl)ethylene]-glycine hydroxamate; Hathewaya histolytica [Ilies 2003]
- N-phenylsulfonylureido-N-[(10,11-dihydro-5H-dibenzo[a,d]cyclohepten-5-yl)methylen]-glycine hydroxamate; Hathewaya histolytica [Ilies 2003]
- N-phenylsulfonylureido-N-[(5H-dibenzo[a,d]cyclohepten-5-yl)ethylene]-glycine; Hathewaya histolytica [Ilies 2003]
- N-phenylsulfonylureido-N-[(5H-dibenzo[a,d]cyclohepten-5-yl)ethylene]-glycine hydroxamate; Hathewaya histolytica [Ilies 2003]
- N-phenylsulfonylureido-N-[(5H-dibenzo[a,d]cyclohepten-5-yl)methylen]-glycine; Hathewaya histolytica [Ilies 2003]
- N-phenylsulfonylureido-N-[(5H-dibenzo[a,d]cyclohepten-5-yl)methylen]-glycine hydroxamate; Hathewaya histolytica [Ilies 2003]
- N2(2-chlorobenzyl)-N-hydroxy-N2-[(trifluoromethyl)sulfonyl]-L-alaninamide; Hathewaya histolytica [Scozzafava 2000]
- N2-(2-chlorobenzyl)-N-hydroxy-N2-(naphthalen-1-ylcarbamoyl)-L-alaninamide; Hathewaya histolytica [Scozzafava 2000]
- N2-(2-chlorobenzyl)-N-hydroxy-N2-(naphthalen-1-ylsulfonyl)-L-alaninamide; Hathewaya histolytica [Scozzafava 2000]
- N2-(2-chlorobenzyl)-N-hydroxy-N2-(naphthalen-2-ylsulfonyl)-L-alaninamide; Hathewaya histolytica [Scozzafava 2000]
- N2-(2-chlorobenzyl)-N-hydroxy-N2-(phenylsulfonyl)-L-alaninamide; Hathewaya histolytica [Scozzafava 2000]
- N2-(2-chlorobenzyl)-N-hydroxy-N2-(quinolin-8-ylsulfonyl)-L-alaninamide; Hathewaya histolytica [Scozzafava 2000]
- N2-(2-chlorobenzyl)-N-hydroxy-N2-(thiophen-2-ylsulfonyl)-L-alaninamide; Hathewaya histolytica [Scozzafava 2000]
- N2-(2-chlorobenzyl)-N-hydroxy-N2-[(2,4,6-trimethylphenyl)sulfonyl]-L-alaninamide; Hathewaya histolytica [Scozzafava 2000]
- N2-(2-chlorobenzyl)-N-hydroxy-N2-[(2,4-dinitrophenyl)sulfanyl]-L-alaninamide; Hathewaya histolytica [Scozzafava 2000]
- N2-(2-chlorobenzyl)-N-hydroxy-N2-[(4-methoxyphenyl)sulfonyl]-L-alaninamide; Hathewaya histolytica [Scozzafava 2000]
- N2-(2-chlorobenzyl)-N-hydroxy-N2-[(4-nitrophenyl)sulfanyl]-L-alaninamide; Hathewaya histolytica [Scozzafava 2000]
- N2-(2-chlorobenzyl)-N-hydroxy-N2-[(nonafluorobutyl)sulfonyl]-L-alaninamide; Hathewaya histolytica [Scozzafava 2000]
- N2-(2-chlorobenzyl)-N-hydroxy-N2-[(trichloromethyl)sulfonyl]-L-alaninamide; Hathewaya histolytica [Scozzafava 2000]
- N2-(2-chlorobenzyl)-N-hydroxy-N2-[[3-(trifluoromethyl)phenyl]sulfonyl]-L-alaninamide; Hathewaya histolytica [Scozzafava 2000]
- N2-(2-chlorobenzyl)-N2-(dimethylsulfamoyl)-N-hydroxy-L-alaninamide; Hathewaya histolytica [Scozzafava 2000]
- N2-(2-chlorobenzyl)-N2-[(2,4-difluorophenyl)carbamoyl]-N-hydroxy-L-alaninamide; Hathewaya histolytica [Scozzafava 2000]
- N2-(2-chlorobenzyl)-N2-[(2,5-dichlorophenyl)sulfonyl]-N-hydroxy-L-alaninamide; Hathewaya histolytica [Scozzafava 2000]
- N2-(2-chlorobenzyl)-N2-[(2-nitrophenyl)sulfonyl]-N-hydroxy-L-alaninamide; Hathewaya histolytica [Scozzafava 2000]
- N2-(2-chlorobenzyl)-N2-[(3,4-dichlorophenyl)carbamoyl]-N-hydroxy-L-alaninamide; Hathewaya histolytica [Scozzafava 2000]
- N2-(2-chlorobenzyl)-N2-[(3,5-dichloro-2-hydroxyphenyl)sulfonyl]-N-hydroxy-L-alaninamide; Hathewaya histolytica [Scozzafava 2000]
- N2-(2-chlorobenzyl)-N2-[(3-chloro-4-nitrophenyl)sulfonyl]-N-hydroxy-L-alaninamide; Hathewaya histolytica [Scozzafava 2000]
- N2-(2-chlorobenzyl)-N2-[(3-chlorophenyl)carbamoyl]-N-hydroxy-L-alaninamide; Hathewaya histolytica [Scozzafava 2000]
- N2-(2-chlorobenzyl)-N2-[(3-nitrophenyl)sulfonyl]-N-hydroxy-L-alaninamide; Hathewaya histolytica [Scozzafava 2000]
- N2-(2-chlorobenzyl)-N2-[(4-bromophenyl)sulfonyl]-N-hydroxy-L-alaninamide; Hathewaya histolytica [Scozzafava 2000]
- N2-(2-chlorobenzyl)-N2-[(4-chlorophenyl)carbamoyl]-N-hydroxy-L-alaninamide; Hathewaya histolytica [Scozzafava 2000]
- N2-(2-chlorobenzyl)-N2-[(4-chlorophenyl)sulfonyl]-N-hydroxy-L-alaninamide; Hathewaya histolytica [Scozzafava 2000]
- N2-(2-chlorobenzyl)-N2-[(4-fluorophenyl)carbamoyl]-N-hydroxy-L-alaninamide; Hathewaya histolytica [Scozzafava 2000]
- N2-(2-chlorobenzyl)-N2-[(4-fluorophenyl)sulfonyl]-N-hydroxy-L-alaninamide; Hathewaya histolytica [Scozzafava 2000]
- N2-(2-chlorobenzyl)-N2-[(4-iodophenyl)sulfonyl]-N-hydroxy-L-alaninamide; Hathewaya histolytica [Scozzafava 2000]
- N2-(2-chlorobenzyl)-N2-[(4-methylphenyl)sulfonyl]-N-hydroxy-L-alaninamide; Hathewaya histolytica [Scozzafava 2000]
- N2-(2-chlorobenzyl)-N2-[(4-nitrophenyl)sulfonyl]-N-hydroxy-L-alaninamide; Hathewaya histolytica [Scozzafava 2000]
- N2-(2-chlorobenzyl)-N2-[(heptadecafluorooctyl)sulfonyl]-N-hydroxy-L-alaninamide; Hathewaya histolytica [Scozzafava 2000]
- N2-(2-chlorobenzyl)-N2-[[(2-methylphenyl)sulfonyl]carbamoyl]-N-hydroxy-L-alaninamide; Hathewaya histolytica [Scozzafava 2000]
- N2-(2-chlorobenzyl)-N2-[[(4-chlorophenyl)sulfonyl]carbamoyl]-N-hydroxy-L-alaninamide; Hathewaya histolytica [Scozzafava 2000]
- N2-(2-chlorobenzyl)-N2-[[(4-fluorophenyl)sulfonyl]carbamoyl]-N-hydroxy-L-alaninamide; Hathewaya histolytica [Scozzafava 2000]
- N2-(2-chlorobenzyl)-N2-[[(4-methylphenyl)sulfonyl]carbamoyl]-N-hydroxy-L-alaninamide; Hathewaya histolytica [Scozzafava 2000]
- N2-(2-chlorobenzyl)-N2-[[5-(dimethylamino)naphthalen-1-yl]sulfonyl]-N-hydroxy-L-alaninamide; Hathewaya histolytica [Scozzafava 2000]
- N2-(benzylsulfonyl)-N2-(2-chlorobenzyl)-N-hydroxy-L-alaninamide; Hathewaya histolytica [Scozzafava 2000]
- N2-[[4-(acetylamino)phenyl]sulfonyl]-N2-(2-chlorobenzyl)-N-hydroxy-L-alaninamide; Hathewaya histolytica [Scozzafava 2000]
- N2-chlorobenzyl)-N-hydroxy-N2-(methylsulfonyl)-L-alaninamide; Hathewaya histolytica [Scozzafava 2000]
- NaCN; Pseudoalteromonas mariniglutinosa [Hanada 1973]
- nonadecanoic acid (0.045 mM); Hathewaya histolytica [Rennert 2002]
- oleic acid (IC50: 0.46 mM); Hathewaya histolytica [Rennert 2002]
- p-O2NC6H4CH2CH2PO(OH)Gly-Pro-2-aminohexanoic acid; Hathewaya histolytica [Supuran 2000a, Supuran 2000b]
- palmitic acid (IC50: 0.035 mM); Hathewaya histolytica [Rennert 2002]
- palmitoleic acid (IC50: 0.405 mM); Hathewaya histolytica [Rennert 2002]
- pentadecanoic acid (IC50: 0.125 mM); Hathewaya histolytica [Rennert 2002]
- phosphate buffer; Vibrio sp. [Merkel 1978]
- Pro6-Gly-Pro-Gly; Hathewaya histolytica [Supuran 2000b]
- Pro6-Gly-Pro-Gly-H; Hathewaya histolytica [Supuran 2000a]
- SDS (surface active substance); Pseudoalteromonas mariniglutinosa [Hanada 1973]
- Sodiumthioglycolate; Pseudoalteromonas mariniglutinosa [Hanada 1973]
- stearic acid (IC50: 0.03 mM); Hathewaya histolytica [Rennert 2002]
- Tannic acid (competitive, almost complete inhibition. Pretreatment of collagen fibers with tannic acid results in polymerization and complex formation); Hathewaya histolytica [Krishnamoorthy 2011]
- tert-butyl (3-[(2-chlorobenzyl)[(1S)-2-(hydroxyamino)-1-methyl-2-oxoethyl]sulfamoyl]phenyl)carbamate; Hathewaya histolytica [Scozzafava 2000]
- tert-butyl (4-[(2-chlorobenzyl)[(1S)-2-(hydroxyamino)-1-methyl-2-oxoethyl]sulfamoyl]phenyl)carbamate; Hathewaya histolytica [Scozzafava 2000]
- tert-butyl (5-[(2-chlorobenzyl)[(1S)-2-(hydroxyamino)-1-methyl-2-oxoethyl]sulfamoyl]-2-methoxyphenyl)carbamate; Hathewaya histolytica [Scozzafava 2000]
- trocade (i.e. RO-22-3555); Hathewaya histolytica [Jamloki 2006]
- Zn2+ (catalytic zinc ion, dependent on); Hathewaya histolytica [Watanabe-Nakayama 2016]

References:
[Soru 1972] Soru, E.; Zaharia, O. Clostridium histolyticum collagenase. II. Partial characterization (1972), Enzymologia, 43, 45-55.
[Hanada 1973] Hanada, K.; Mizutani, T.; Yamagishi, M.; Tsuji, H.; Misaki, T.; Sawada, J. The isolation of collagenase and its enzymological and physico-chemical proterties (1973), Agric. Biol. Chem., 37, 1771-1781.
[Merkel 1978] Merkel, J.R.; Dreisbach, J.H. Purification and characterization of a marine bacterial collagenase (1978), Biochemistry, 17, 2857-2863.
[Chakraborty 1986] Chakraborty, R.; Chandra, A.L. Purification and characterization of a streptomycete collagenase (1986), J. Appl. Bacteriol., 61, 331-337.
[Endo 1987] Endo, A.; Murakawa, S.; Shimizu, H.; Shiraishi, Y. Purification and properties of collagenase from a Streptomyces species (1987), J. Biochem., 102, 163-170.
[Yu 1999] Yu, M.S.; Lee, C.Y. Expression and characterization of the prtV gene encoding a collagenase from Vibrio parahaemolyticus in Escherichia coli (1999), Microbiology, 145, 143-150.
[Makinen 1987] Makinen, K.K.; Makinen, P.L. Purification and properties of an extracellular collagenolytic protease produced by the human oral bacterium Bacillus cereus (strain Soc 67) (1987), J. Biol. Chem., 262, 12488-12495.
[Sasagawa 1993] Sasagawa, Y.; Kamio, Y.; Matsubara, Y.; Matsubara, Y.; Suzuki, K.; Kojima, H.; Izaki, K. Purification and properties of collagenase from Cytophaga sp. L43-1 strain (1993), Biosci. Biotechnol. Biochem., 57, 1894-1898.
[Dive 1992] Dive, V.; Yiotakis, A.; Roumestand, C.; Gilquin, B.; Labadie, J.; Toma, F. Peptide inhibitors of E. collagenolyticum bacterial collagenase--effect of N-methylation. Consequences on biological activity and conformational properties (1992), Int. J. Pept. Protein Res., 39, 506-515.
[Tong 1986] Tong, N.T.; Tsugita, A.; Keil-Dlouha, V. Purification and characterization of two high-molecular-mass forms of Achromobacter collagenase (1986), Biochim. Biophys. Acta, 874, 296-304.
[Lawson 1992] Lawson, D.A.; Meyer, T.F. Biochemical characterization of Porphyromonas (Bacteroides) gingivalis collagenase (1992), Infect. Immun., 60, 1524-1529.
[Ilies 2003] Ilies, M.; Banciu, M.D.; Scozzafava, A.; Ilies, M.A.; Caproiu, M.T.; Supuran, C.T. Protease inhibitors: synthesis of bacterial collagenase and matrix metalloproteinase inhibitors incorporating arylsulfonylureido and 5-dibenzo-suberenyl/suberyl moieties (2003), Bioorg. Med. Chem., 11, 2227-2239.
[Scozzafava 2000] Scozzafava, A.; Supuran, C.T. Protease inhibitors. Part 8. Synthesis of potent Clostridium histolyticum collagenase inhibitors incorporating sulfonylated L-alanine hydroxamate moieties (2000), Bioorg. Med. Chem., 8, 637-645.
[Supuran 2000a] Supuran, C.T.; Scozzafava, A. Protease inhibitors. Part 7 Inhibition of Clostridium histolyticum collagenase with sulfonylated derivatives of l-valine hydroxamate (2000), Eur. J. Pharm. Sci., 10, 67-76.
[Supuran 2000b] Supuran, C.T.; Briganti, F.; Mincione, G.; Scozzafava, A. Protease inhibitors: synthesis of L-alanine hydroxamate sulfonylated derivatives as inhibitors of Clostridium histolyticum collagenase (2000), J. Enzyme Inhib., 15, 111-128.
[Rennert 2002] Rennert, B.; Melzig, M.F. Free fatty acids inhibit the activity of Clostridium histolyticum collagenase and human neutrophil elastase (2002), Planta Med., 68, 767-769.
[Kang 2005] Kang, S.; Jang, Y.; Choi, Y.; Kong, J. Purification and properties of a collagenolytic protease produced by marine bacterium Vibrio vulnificus CYK279H (2005), Biotechnol. Bioprocess Eng., 10, 593-598.
[Jamloki 2006] Jamloki, A.; Karthikeyan, C.; Hari Narayana Moorthy, N.S.; Trivedi, P. QSAR analysis of some 5-amino-2-mercapto-1,3,4-thiadiazole based inhibitors of matrix metalloproteinases and bacterial collagenase (2006), Bioorg. Med. Chem. Lett., 16, 3847-3854.
[Krishnamoorthy 2011] Krishnamoorthy, G.; Sehgal, P.K.; Mandal, A.B.; Sadulla, S. Studies on collagen-tannic acid-collagenase ternary system: Inhibition of collagenase against collagenolytic degradation of extracellular matrix component of collagen (2011), J. Enzyme Inhib. Med. Chem., 27, 451-457.
[Eckhard 2011] Eckhard, U.; Schoenauer, E.; Nuess, D.; Brandstetter, H. Structure of collagenase G reveals a chew-and-digest mechanism of bacterial collagenolysis (2011), Nat. Struct. Mol. Biol., 18, 1109-1114.
[Ohbayashi 2012] Ohbayashi, N.; Yamagata, N.; Goto, M.; Watanabe, K.; Yamagata, Y.; Murayama, K. Enhancement of the structural stability of full-length clostridial collagenase by calcium ions (2012), Appl. Environ. Microbiol., 78, 5839-5844.
[Watanabe-Nakayama 2016] Watanabe-Nakayama, T.; Itami, M.; Kodera, N.; Ando, T.; Konno, H. High-speed atomic force microscopy reveals strongly polarized movement of clostridial collagenase along collagen fibrils (2016), Sci. Rep., 6, 28975 .